Reaction: Aklaviketone <-> Aklavinone (SABIO-RK)
Pathways: Biosynthesis of secondary metabolites; Biosynthesis of type II polyketide products; Metabolic pathways
KEGG Reaction: R06682